SF3B4
Type: protein
Organism: Homo sapiens
Identifier: Q15427
Protein name: Splicing factor 3B subunit 4

Targets:
1. SF3B4 is a component of SF3b (complex). PMID 32140746
2. SF3B4 is a component of U2 snRNP complex (complex). PMID 30765414